TMN3 (SGD:S000000915)
Organism: Saccharomyces cerevisiae S288C
Type: Gene Ontology causal activity model

Annotated activities:
- TMN3 has no recorded molecular function [GO_REF:0000015]
- TMN3 acts in pseudohyphal growth [PMID 18178563]
- TMN3 acts in vacuolar transport [PMID 20526336]
- TMN3 acts in intracellular copper ion homeostasis [PMID 20681974]
- TMN3 acts in invasive growth in response to glucose limitation [PMID 18178563]
Other statements:
- TMN3 (located in Golgi apparatus) [PMID 14562095]